Nangustine
KEGG compound C12185

[Properties]
Formula: C16H17NO4
Exact mass: 287.1158
Mol weight: 287.31

[Cross-references]
PubChem: 14331
KNApSAcK: C00028645
NIKKAJI: J1.814.057H
